fancl (ZFIN:ZDB-GENE-040426-1045)
Organism: Danio rerio
Type: Gene Ontology causal activity model

Annotated activities:
- fancl acts causally upstream of or within oocyte development [PMID 20661450]
- fancl has ubiquitin-protein transferase activity [PMID 16515849]